DENND1B (Homo sapiens): relations recorded in Comparative Toxicogenomics Database
This database curates links between chemicals and genes. Its gene-to-gene pairs are inferred by rule, often only because both genes are linked to the same chemical, so the cited papers may not show a direct effect.

DENND1B has its expression controlled by INS [PMID 28628672]; NOG [PMID 27188386]; TP53 [PMID 19946333].
DENND1B is affected by 17beta-estradiol [PMID 19167446]; 3-isobutyl-1-methyl-7H-xanthine [PMID 28628672]; S-(1,2-dichlorovinyl)-L-cysteine [PMID 35811015]; Vitamin E [PMID 19244175]; aflatoxin B1 [PMID 20106945]; aristolochic acid A [PMID 33212167]; benzo[a]pyrene [PMID 20106945, 22316170, 27901495]; benzo[a]pyrene diol epoxide I [PMID 20018196]; bisphenol A [PMID 28628672, 31601247]; bisphenol F [PMID 28628672]; butanal [PMID 26079696]; calcitriol [PMID 16002434]; cisplatin [PMID 27392435]; cobalt dichloride [PMID 19376846]; copper(II) sulfate [PMID 19549813]; coumestrol [PMID 19167446]; dexamethasone [PMID 28628672]; dorsomorphin [PMID 27188386]; doxorubicin [PMID 29803840]; entinostat [PMID 26272509, 27188386]; formaldehyde [PMID 23649840]; fulvestrant [PMID 31601247]; indometacin [PMID 28628672]; lipopolysaccharide [PMID 35811015]; mercury dibromide [PMID 26272509, 27188386].
DENND1B is affected by methylmercury chloride [PMID 26272509, 27188386, 28001369]; nickel atom [PMID 24768652, 25583101]; nickel sulfate [PMID 22714537]; p-chloromercuribenzoic acid [PMID 26272509, 27188386]; panobinostat [PMID 26272509, 27188386]; paracetamol [PMID 21420995, 33387578]; pentanal [PMID 26079696]; perfluorooctane-1-sulfonic acid [PMID 27153767]; phenylmercury acetate [PMID 26272509, 27188386]; silicon dioxide [PMID 23806026]; thimerosal [PMID 27188386]; trichostatin A [PMID 24935251, 26272509, 27188386]; triclosan [PMID 30510588]; valproic acid [PMID 23179753, 24383497, 24935251, 26272509, 27188386, 28001369 and 1 more].